TUBB2B (Homo sapiens): relations recorded in Comparative Toxicogenomics Database
Gene-to-gene relations here were derived automatically, often by joining two papers through a shared chemical. They need not mean that one gene acts on the other.

TUBB2B has its expression controlled by FGF2 [PMID 37664457].
TUBB2B is affected by (+)-catechin [PMID 24763279]; 17beta-estradiol [PMID 20660070, 31614463]; 2,3,7,8-tetrachlorodibenzodioxine [PMID 19770486, 21632981, 33956508]; 2-amino-14,16-dimethyloctadecan-3-ol [PMID 32044396]; 5-aza-2'-deoxycytidine [PMID 21856257]; Arsenic [PMID 19818359]; Copper [PMID 24690739]; N(alpha)-methyl-L-tryptophan [PMID 31054353]; S-(1,2-dichlorovinyl)-L-cysteine [PMID 35811015]; Vitamin E [PMID 19244175]; acrolein [PMID 32845096]; acrylamide [PMID 28959563, 30807115, 32763439]; all-trans-retinoic acid [PMID 15498508, 20488242]; antimycin A [PMID 33512557]; azoxystrobin [PMID 33512557]; benzo[a]pyrene [PMID 27901495]; boron molecular entity [PMID 30684454]; butanal [PMID 26079696]; cadmium atom [PMID 35301059]; cisplatin [PMID 27392435]; copper(II) oxide [PMID 22077320]; cyclosporin A [PMID 20106945, 21632981, 25562108, 27989131]; disulfiram [PMID 24690739]; fenpyroximate [PMID 33512557]; genistein [PMID 26865667].
TUBB2B is affected by ivermectin [PMID 32959892]; lipopolysaccharide [PMID 35811015]; ozone [PMID 32845096]; pentanal [PMID 26079696]; picoxystrobin [PMID 33512557]; progesterone [PMID 20660070]; pyrimidifen [PMID 33512557]; quercetin [PMID 21632981]; rotenone [PMID 21893155, 33512557]; silicon dioxide [PMID 23806026]; sunitinib [PMID 31533062]; tamibarotene [PMID 15498508]; tebufenpyrad [PMID 33512557]; temozolomide [PMID 31758290]; tert-butyl hydroperoxide [PMID 15336504]; thifluzamide [PMID 33512557]; triclosan [PMID 30510588]; valproic acid [PMID 20546886, 23179753, 24849673, 24935251, 25979313, 28001369 and 1 more]; zoledronic acid [PMID 24714768].